KRT28
Organism: Homo sapiens
Identifier: Q7Z3Y7
Protein name: Keratin, type I cytoskeletal 28

Regulation collected from pathway and interaction resources:
1. FOXP3 (Forkhead box protein P3) regulates transcription of KRT28 [HTRIdb; PMID 20554955]

Intercellular roles and location: ecm, intracellular